MNXR165173: reaction in the MetaNetX namespace

Reaction: 2 malonyl-CoA (MNXM1106093) + (E)-cinnamoyl-CoA (MNXM1372622) + 2 H(+) (MNXM1) = 2 CO2 (MNXM13) + 3 CoA (MNXM727276) + (E)-4-hydroxy-6-(styryl)pyran-2-one (MNXM819574)
Mass and charge balanced.
Compounds:
- malonyl-CoA (MNXM1106093; chebi:57384), C24H33N7O19P3S, charge -5, SMILES CC(C)(COP(=O)([O-])OP(=O)([O-])OC[C@H]1O[C@@H](N2C=NC3=C2N=CN=C3N)[C@H](O)[C@@H]1OP(=O)([O-])[O-])[C@@H](O)C(=O)NCCC(=O)NCCSC(=O)CC(=O)[O-]
- (E)-cinnamoyl-CoA (MNXM1372622; chebi:57252), C30H38N7O17P3S, charge -4, SMILES CC(C)(COP(=O)([O-])OP(=O)([O-])OC[C@H]1O[C@@H](N2C=NC3=C2N=CN=C3N)[C@H](O)[C@@H]1OP(=O)([O-])[O-])[C@@H](O)C(=O)NCCC(=O)NCCSC(=O)/C=C/C1=CC=CC=C1
- H(+) (MNXM1; mnx:PROTON), H, charge 1, SMILES [H+]
- CO2 (MNXM13; chebi:16526), CO2, charge 0, SMILES O=C=O
- CoA (MNXM727276; chebi:57287), C21H32N7O16P3S, charge -4, SMILES CC(C)(COP(=O)([O-])OP(=O)([O-])OC[C@H]1O[C@@H](N2C=NC3=C2N=CN=C3N)[C@H](O)[C@@H]1OP(=O)([O-])[O-])[C@@H](O)C(=O)NCCC(=O)NCCS
- (E)-4-hydroxy-6-(styryl)pyran-2-one (MNXM819574; metacycM:CPD-22601), C13H10O3, charge 0, SMILES O=C1C=C(O)C=C(/C=C/C2=CC=CC=C2)O1
EC numbers: 2.3.1.M86

The same reaction in each source database:
- MetaCyc RXN-20964: (E)-cinnamoyl-CoA + 2 malonyl-CoA + 2 H+ => (E)-4-hydroxy-6-(styryl)pyran-2-one + 2 CO2 + 3 coenzyme A
